Causal activity model. Organism: Mus musculus.

1. activity of Abcg2 [sequence similarity: PMID 32488095]
   is causally upstream of or within urate biosynthetic process [sequence similarity: PMID 32488095]
2. activity of Abcg2 [sequence similarity: PMID 32488095]
   is causally upstream of or within renal urate salt excretion [sequence similarity: PMID 32488095]
3. activity of Abcg2 [mutant phenotype: PMID 32488095]
   is causally upstream of or within step 4 (renal urate salt excretion) [mutant phenotype: PMID 32488095]
4. renal urate salt excretion
   occurs in: intestine [PMID 32488095]
Other statements:
- Abcg2
- molecular_function
- urate biosynthetic process

Gene products: Abcg2

Model: Abcg2 mouse PMID:32488095